Caption: Besides Dickinson’s first allenamide synthesis (), Bogentoft reported another earlier example of allenamide synthesis (). Allenamide 2 was prepared in 50% yield via a base-induced isomerization of propargyl amide 1. Per-hydrogenation of allenamide 2 was also reported to give alkyl amide 3. In addition, under basic conditions, a mixture of oxazole 4 and oxo-quinazoline 6 could be obtained via C-O (pathway a) and C-N (pathway b) bond formation, respectively, from a ring-opened intermediate 5.
Paper: Allenamides: A Powerful and Versatile Building Block in Organic Synthesis. Ting Lu, et al. Chem Rev. ;113(7):4862-4904. PMC4539064, SF7
Pathway figure: Besides Dickinson’s first allenamide synthesis (), Bogentoft reported another earlier example of allenamide synthesis ()
